gig2i (ZFIN:ZDB-GENE-120409-1)
GO-CAM causal activity model. Organism: Danio rerio.

Annotated activities:
- gig2i acts causally upstream of or within defense response to virus [direct assay: PMID 22412872]
Other statements:
- gig2i (located in cytoplasm) [direct assay: PMID 22412872]